CD40 ligand (gene CD40LG, UniProt P29965, HMDBP02163); also called CD154 antigen, CD40 ligand, membrane form, CD40 ligand, soluble form, CD40-L, T-cell antigen Gp39, TNF-related activation protein, TRAP, Tumor necrosis factor ligand superfamily member 5

Organism: Homo sapiens
Type: enzyme
Location: soluble form:Secreted; CD40 ligand
General function: Involved in tumor necrosis factor receptor binding
Specific function: Release of soluble CD40L from platelets is partially regulated by GP IIb/IIIa, actin polymerization, and an matrix metalloproteinases (MMP) inhibitor-sensitive pathway
Domains: TNF (PF00229)

Associated metabolites
Atorvastatin

Gene Ontology
Component: cell part; membrane
Function: cytokine receptor binding; binding; protein binding; receptor binding; tumor necrosis factor receptor binding; tumor necrosis factor receptor superfamily binding
Process: immune system process; immune response

References
PMID 15489334, PMID 1280226, PMID 1385114, PMID 7678782, PMID 1281209, PMID 7678552, PMID 7999797, PMID 8626375, PMID 11676606, PMID 15193700, PMID 8589998, PMID 9605317, PMID 7679206, PMID 8094231, PMID 7679801, PMID 7717401, PMID 7532185, PMID 8889581, PMID 8550833, PMID 9150729, PMID 9746782